Organism: Limosilactobacillus fermentum (strain NBRC 3956 / LMG 18251) (Lactobacillus fermentum)

Sub-pathway: D-ribose 5-phosphate from beta-D-ribopyranose
Step 1 of 2: D-ribose pyranase, gene rbsD (LAF_1737), UniProt B2GEJ1, EC 5.4.99.62
  beta-D-ribopyranose = beta-D-ribofuranose [RHEA:25432]
  Location: Cytoplasm
  Function: Catalyzes the interconversion of beta-pyran and beta-furan forms of D-ribose.
  Evidence for the pathway: by sequence model

Pathway: D-ribose degradation (carbohydrate metabolism) in Limosilactobacillus fermentum (strain NBRC 3956 / LMG 18251) (Lactobacillus fermentum).
